MNXR161627: Phospholipid: diacylglycerol acyltransferase (14:0/20:5(5Z,8Z,11Z,14Z,17Z)/22:6(4Z,7Z,10Z,13Z,16Z,19Z))

Reaction: 1,2-Diacyl-sn-glycerol(14:0/20:5(5Z,8Z,11Z,14Z,17Z)) (MNXM1091508) + Phosphatidylethanolamine(14:0/22:6(4Z,7Z,10Z,13Z,16Z,19Z)) (MNXM1093844) = Triacylglycerol (14:0/20:5(5Z,8Z,11Z,14Z,17Z)/22:6(4Z,7Z,10Z,13Z,16Z,19Z)) (MNXM1094170) + 1-tetradecanoyl-sn-glycero-3-phosphoethanolamine (MNXM1369092)
Not balanced or not checked.
Compounds:
- 1,2-Diacyl-sn-glycerol(14:0/20:5(5Z,8Z,11Z,14Z,17Z)) (MNXM1091508; biggM:12dgr140205n3)
- Phosphatidylethanolamine(14:0/22:6(4Z,7Z,10Z,13Z,16Z,19Z)) (MNXM1093844; biggM:pe140226n3)
- Triacylglycerol (14:0/20:5(5Z,8Z,11Z,14Z,17Z)/22:6(4Z,7Z,10Z,13Z,16Z,19Z)) (MNXM1094170; biggM:tag140205n3226n3)
- 1-tetradecanoyl-sn-glycero-3-phosphoethanolamine (MNXM1369092; chebi:84299), C19H40NO7P, charge 0, SMILES CCCCCCCCCCCCCC(=O)OC[C@@H](O)COP(=O)([O-])OCC[NH3+]

The same reaction in each source database:
- BiGG PLDAGAT_MYRS_EPA_DHA_PE_9_c (Phospholipid: diacylglycerol acyltransferase (14:0/20:5(5Z,8Z,11Z,14Z,17Z)/22:6(4Z,7Z,10Z,13Z,16Z,19Z))): 1-Acyl-sn-glycero-3-phosphoethanolamine (n-C14:0) + Triacylglycerol (14:0/20:5(5Z,8Z,11Z,14Z,17Z)/22:6(4Z,7Z,10Z,13Z,16Z,19Z)) = 1,2-Diacyl-sn-glycerol(14:0/20:5(5Z,8Z,11Z,14Z,17Z)) + Phosphatidylethanolamine(14:0/22:6(4Z,7Z,10Z,13Z,16Z,19Z))
